Pathway figure: Underlying mechanism of Paeonia lactiflora P
Paper: The Underlying Mechanism of Paeonia lactiflora Pall. in Parkinson’s Disease Based on a Network Pharmacology Approach. Wanqing Du, et al. Front Pharmacol. 2020;11:581984. PMC7768820, FIGURE 4
Automatic matches of the figure's words to Homo sapiens gene names (unchecked): IL6, TNF, ADORA2A, DRD2, CASP8, CASP3, SLC6A3, CASP9, DRD1, BCL2, PTGS2

Caption: Schematic diagram of the underlying mechanism of Paeonia lactiflora P. in Parkinson’s disease. The diagram of a nigro-striatal synapse shows three possible approaches that can be used as therapeutic targets. Parkinson’s disease is caused by the early death of dopaminergic neurons in midbrain substantia nigra leading to the reduction of dopamine neurotransmitters released to the striatum, so treatment could be either targeting the degeneration process as disease-modifying therapy (presynaptic, right side of the diagram), or synaptic transmission as symptomatic treatment (postsynaptic, left side of the diagram). The putative targets of Paeonia lactiflora P. are located on three pathways: the green arrows from TNF, IL-6, to CASP8, CASP3 are part of the extrinsic apoptosis pathway induced by neuroinflammation, the yellow arrows from CASP9 to CASP3 with the involvement of AKT1, BCL2, and PTGS2, belong to the intrinsic apoptosis pathway, and blue receptors DRD1, DRD2, ADORA2A, SLC6A3 and AKT1 are related to the regulation of neurotransmitters level. TNF, Tumor Necrosis Factor; IL-6, Interleukin 6; CASP8, Caspase-8; CASP9, Caspase-9; CASP3, Caspase-3; PTGS2, cyclooxygenase 2 (COX2); BCL2, Apoptosis regulator Bcl-2; AKT1, RAC-alpha serine/threonine-protein kinase (PKB); ADORA2A, Adenosine receptor A2a; DRD1, Dopamine D1 receptor; DRD2, Dopamine D2 receptor; SLC6A3, Sodium-dependent dopamine transporter.
